heme d1 biosynthesis protein NirL (nirL, PA0514)

Organism: Pseudomonas aeruginosa PAO1
Location: Cytoplasmic
General function: heme biosynthetic process